SynGO synapse annotation of Mdm2
Organism: Rattus norvegicus
Type: Gene Ontology causal activity model
Rationale: "PSD-95 (DLG4) interacts with and is ubiquitinated by the E3 ligase Mdm2. In response to NMDA receptor activation, PSD-95 is ubiquitinated and rapidly removed from synaptic sites by proteasome-dependent degradation. Mutations that block PSD-95 ubiquitination prevent NMDA-induced AMPA receptor endocytosis." Figure 2: NMDA treatment causes ubiquitination of PSD-95 that depends on a PEST motif. Figure 3: reverse-IP in synaptic plasma membrane extracts shows interaction between PSD-95 and Mdm2, a Ubiquitin E3 Ligase. Confocal imaging of cultured hippocampal neurons shows Mdm2 localized to synapses. Figure 4: Mdm2 ubiquitinates PSD-95 and regulates its expression levels and this depends on the PSD-95 PEST motif. Further, authors show that the proteasome regulates PSD-95 degradation and ubiquitination of PSD-95 via its PEST motif regulates endocytosis of AMPA receptors (Fig. 5, 6). This is a presumed consequence of Mdm2 ubiquitinating PSD-95.. Experimental description: M&M: "Dissociated Hippocampal Neuron Culture - All rats were housed either in the Brown University Animal Care Facility or Vollum Institute Animal Care Facility, and all procedures were approved by institutional animal care and use committees. The hippocampus was removed from P0-P2 rats"

Annotated activities:
1. activity of Mdm2 [cell-based assay, confocal microscopy, direct assay, immunodetection assay, over expression analysis, pharmacological assay: PMID 14642282]
   part of: regulation of protein catabolic process at postsynapse, modulating synaptic transmission (occurs in glutamatergic synapse (part of hippocampal formation)) [PMID 14642282]

Gene products: Mdm2